Ortholog: tRNA wybutosine-synthesizing protein 3
KEGG ortholog K15450
Symbol: TYW3
EC: 2.1.1.282

## Functional classification
* KEGG Orthology (KO) > Brite Hierarchies > Protein families: genetic information processing > Transfer RNA biogenesis
* Enzymes > 2. Transferases > 2.1  Transferring one-carbon groups > 2.1.1  Methyltransferases > 2.1.1.282  tRNAPhe 7-[(3-amino-3-carboxypropyl)-4-demethylwyosine37-N4]-methyltransferase
* Transfer RNA biogenesis > Eukaryotic type > tRNA modification factors > Methyltransferases

## Genes in model organisms
* Homo sapiens (human): TYW3
* Mus musculus (house mouse): Tyw3
* Saccharomyces cerevisiae (budding yeast): TYW3
* Arabidopsis thaliana (thale cress): AT4G04670
* Rattus norvegicus (rat): Tyw3
* Danio rerio (zebrafish): tyw3
* Schizosaccharomyces pombe (fission yeast): tyw3
* Oryza sativa japonica (Japanese rice): OsJ_24443

## Cross-references
* COG: COG1590
* GO: 0008175

## References
* Noma A et al. Biosynthesis of wybutosine, a hyper-modified nucleoside in eukaryotic phenylalanine tRNA. EMBO J 25:2142-54 (2006) PMID:16642040
